AR-UXT complex
Homo sapiens, CORUM

Using co-immunoprecipitation experiments, slightly more androgen receptor is found in association with UXT (ART-27) upon hormone (Metribolone; R1881) treatment.

Synonyms: AR-ART27 complex
Functions: nucleus; response to testosterone; positive regulation of DNA-templated transcription; cellular response to steroid hormone stimulus
Drugs: Using luciferase reporter gene experiments in PC-3 and HeLa cells, it was shown that (the non-FDA approved drug) Metribolone (R1881) increases the activity of the AR-UXT complex (PMID: 11854421).
Cell line: LNCaP cells
Purification: two hybrid; coimmunoprecipitation
Reference: PMID 11854421

Subunits (2):
- UXT (ubiquitously expressed prefoldin like chaperone): Protein UXT
- AR (androgen receptor): Androgen receptor
